Reaction: benzoyl-CoA (MNXM1363941) + 10-deacetyl-2-debenzoylbaccatin III (MNXM1976) = 10-deacetylbaccatin III (MNXM1702) + CoA (MNXM727276)
Mass and charge balanced.

The same reaction in each source database:
- KEGG: 10-Deacetyl-2-debenzoylbaccatin III + Benzoyl-CoA <=> 10-Deacetylbaccatin III + CoA
- MetaCyc: 10-deacetyl-2-debenzoylbaccatin III + benzoyl-CoA => 10-deacetylbaccatin III + coenzyme A
- Rhea: 10-deacetyl-2-debenzoylbaccatin III + benzoyl-CoA = 10-deacetylbaccatin III + CoA
- ModelSEED: Benzoyl-CoA + 10-Deacetyl-2-debenzoylbaccatin III = CoA + 10-Deacetylbaccatin III

Names: benzoyl-CoA:taxan-2alpha-ol O-benzoyltransferase; Benzoyl-CoA:taxan-2alpha-ol O-benzoyltransferase; 2alpha-hydroxytaxane 2-O-benzoyltransferase; R06310; benzoyl-CoA:taxane 2alpha-O-benzoyltransferase
EC numbers: 2.3.1.166 (2alpha-hydroxytaxane 2-O-benzoyltransferase)
Source identifiers: KEGG R06310, MetaCyc 2.3.1.166-RXN, Rhea 18741, ModelSEED rxn04183
MetaNetX MNXR110130
